MNXR132318: reaction in the MetaNetX namespace

Reaction: Receptor-ligand complex = Transcobalamin II-bound Cobalamin + Transcobalamin II-receptor
Not balanced or not checked.

The same reaction in each source database:
- SABIO-RK 13769: Transcobalamin II-receptor + Transcobalamin II-bound Cobalamin = Receptor-ligand complex
